Organism: Methanococcus maripaludis (strain C6 / ATCC BAA-1332)

Sub-pathway: (S)-dihydroorotate from bicarbonate
Step 1 of 3: Carbamoyl phosphate synthase small chain, gene carA (MmarC6_1081), UniProt A9A972, EC 6.3.5.5
  hydrogencarbonate + L-glutamine + 2 ATP + H2O = carbamoyl phosphate + L-glutamate + 2 ADP + phosphate + 2 H(+) [RHEA:18633]
  L-glutamine + H2O = L-glutamate + NH4(+) [RHEA:15889]
  Function: Small subunit of the glutamine-dependent carbamoyl phosphate synthetase (CPSase). CPSase catalyzes the formation of carbamoyl phosphate from the ammonia moiety of glutamine, carbonate, and phosphate donated by ATP, constituting the first step of 2 biosynthetic pathways, one leading to arginine and/or urea and the other to pyrimidine nucleotides. The small subunit (glutamine amidotransferase) binds and cleaves glutamine to supply the large subunit with the substrate ammonia.
  Evidence for the pathway: by sequence model
Step 2 of 3: Aspartate carbamoyltransferase catalytic subunit, gene pyrB (MmarC6_1014), UniProt A9A906, EC 2.1.3.2
  carbamoyl phosphate + L-aspartate = N-carbamoyl-L-aspartate + phosphate + H(+) [RHEA:20013]
  Evidence for the pathway: by sequence model

Sub-pathway: UMP from orotate
Step 2 of 2: Orotidine 5'-phosphate decarboxylase, gene pyrF (MmarC6_0290), UniProt A9A6C3, EC 4.1.1.23
  orotidine 5'-phosphate + H(+) = UMP + CO2 [RHEA:11596]
  Function: Catalyzes the decarboxylation of orotidine 5'-monophosphate (OMP) to uridine 5'-monophosphate (UMP).
  Evidence for the pathway: by sequence model

Pathway: UMP biosynthesis via de novo pathway (pyrimidine metabolism) in Methanococcus maripaludis (strain C6 / ATCC BAA-1332).
